Isothiocyanates
organism not stated, Comparative Toxicogenomics Database, MeSH D017879

Effects on cell and tissue processes:
- Isothiocyanates results in increased positive regulation of response to oxidative stress (PMID 27989132)
